BCL9 (B-cell CLL/lymphoma 9)
Signalling relations curated in SPIKE. Organism: Homo sapiens.

Upstream: ATM regulates (effect not stated) BCL9 by phosphorylation [Matsuoka 2007, PMID 17525332]
Interacts with: CTNNB1 (Y2H) [PMID 11955446, 17145710]; CDC73 (Y2H) [PMID 17145710]; TCF4 (Y2H) [PMID 17145710]; PYGO2 [PMID 14612447]